# seliciclib
Type: synthetic organic

Targets:
1. cyclin dependent kinase 2 [CDK2] (inhibitor, inhibition; pKi 6.6; human; PMID 23252711)
2. cyclin dependent kinase 9 [CDK9] (inhibitor, inhibition; pKi 6.1; human; PMID 23252711)